Relations of Homo sapiens SMG7 in Comparative Toxicogenomics Database, through Pathway Commons
This database curates links between chemicals and genes. Its gene-to-gene pairs are inferred by rule, often only because both genes are linked to the same chemical, so the cited papers may not show a direct effect.

SMG7 has its state changed by AQP7 [PMID 11972053, 32406909]; AQP9 [PMID 11972053, 19341753, 32406909]; AS3MT [PMID 28537708, 32406909]; CTSL [PMID 23968587, 32406909]; GSTO1 [PMID 16930657, 32406909]; PNP [PMID 12928150, 19248796, 32406909]; SLCO1B1 [PMID 16479312, 32406909].
SMG7 is affected by 17beta-estradiol [PMID 31614463]; CGP 52608 [PMID 28238834]; Delta(9)-tetrahydrocannabinol [PMID 29691375]; FR900359 [PMID 37730182]; Selenium [PMID 19244175]; arsenite(3-) [PMID 32406909]; benzo[a]pyrene [PMID 27901495]; bisphenol A [PMID 25181051, 36572933]; caffeine [PMID 35688186]; cyclosporin A [PMID 25562108]; diazinon [PMID 22964155]; dicrotophos [PMID 28302478]; doxorubicin [PMID 29803840]; gold molecular entity [PMID 34973136]; methylmercury chloride [PMID 28001369]; naphthoquinone [PMID 23811387]; trichostatin A [PMID 24935251]; vorinostat [PMID 27188386].
SMG7 is in a complex with G3BP1; RORA.